Candidate Homo sapiens genes, from OCR of the figure and alias matching: USP8, USP46, APC, CDH1, RNF167, UBE2D1, UBE2N, MDM2

Caption: Multiple proposed mechanisms of AMPA receptor ubiquitination. GluA1-containing AMPA receptor subunits can be ubiquitinated (Ub) by multiple pathways. 1.) AMPA stimulation leads to ubiquitination of GluA1 subunits by the E3 ligase Nedd4-1. This pathway requires Ca2+signaling and is thought to lead to lysosome-dependent degradation of GluA1. This may be counteracted by the DUBs, USP46 or USP8 and PKA phosphorylation of the GluA1 C-terminal tail at Ser-845. 2.) Treatment of neurons with bicuculline (BIC) leads to recruitment of APCCdh1 to EphA4 which stimulates K48-linked ubiquitination of GluA1. This process leads to proteasome-dependent GluA1 degradation. 3.) BIC, AMPA, or kainate stimulation lead to ubiquitination of all AMPA receptor subunits and phosphorylation of GluA2 on Ser-880. The E3 ligase RNF167 coordinates with the E2s UBE2D1 and UBE2N to promote the ubiquitination of GluA2 AMPA receptor subunits. These pathways are thought to lead to lysosome-dependent degradation. 4.) Treatment of neurons with picrotoxin (PTX) engages Mdm2 dependent ubiquitination of p53 and forms a complex with FMRP. FMRP is required for Nedd4-2 phosphorylation which ubiquitinates GluA1 via K48-linkages to promote proteasome-dependent degradation of GluA1. This process can be blocked by the phosphatase, PLPP.
Paper: Historical perspective and progress on protein ubiquitination at glutamatergic synapses. Angela M. Mabb. Neuropharmacology. ;196:108690-108690. PMC8831078, F2
Pathway figure: Ubiquitination of AMPA receptor subunits
